Organism: Clostridium botulinum (strain 657 / Type Ba4)

Sub-pathway: UMP from uracil
Step 1 of 1: Uracil phosphoribosyltransferase, gene upp (CLJ_B0183), UniProt C3KYI1, EC 2.4.2.9
  UMP + diphosphate = 5-phospho-alpha-D-ribose 1-diphosphate + uracil [RHEA:13017]
  Cofactors: Mg(2+)
  Regulation: Allosterically activated by GTP.
  Evidence for the pathway: by sequence model

Sub-pathway: UMP from uridine
Step 1 of 1: Uridine kinase, gene udk (CLJ_B2784), UniProt C3L140, EC 2.7.1.48
  uridine + ATP = UMP + ADP + H(+) [RHEA:16825]
  cytidine + ATP = CMP + ADP + H(+) [RHEA:24674]
  Location: Cytoplasm
  Evidence for the pathway: by sequence model

Pathway: UMP biosynthesis via salvage pathway (pyrimidine metabolism) in Clostridium botulinum (strain 657 / Type Ba4).
